Automatic matches of the figure's words to Homo sapiens gene names (unchecked): MCM4, MCM7, MCM3, MCM2, MCM5, MCM6

Caption: (A) Prior to replication we propose that SP sites in Mcm4 and Mcm6 are phosphorylated either by G1-CDKs or Pho85. It is also possible that this phosphorylation occurs earlier (e.g. by S-CDKs) and is not readily removed during G1. Upon entry into S phase we envision two possible mechanisms of DDK targeting: (i) DDK targets S-SPi-P and S-D/E sites to trigger helicase/origin activation; or (ii) Mec1 targets S-S-Q sites followed by DDK targeting of S-SPi-P, S-SPi-Q and S-D/E sites to trigger initiation. Based on our cell cycle studies, we propose that Mec1 is activated initially as a consequence of initiation events mediated by type (i) DDK targeting. Additional activation of Mec1 could be mediated by replication intermediates derived from type (ii) DDK driven initiation or checkpoint signaling.(B) Mec1 coordinates multiple events in both unperturbed and perturbed cell cycles. In a normal S phase, Mec1 activates both dNTP synthesis and DDK targeting to Mcm2-7. Under conditions of DNA damage or stalled replication forks, Mec1 activates a checkpoint pathway that stabilizes stalled forks and inhibits further origin firing. We propose that Mec1 activation could also facilitate firing of additional origins upon checkpoint recovery.
Paper: Mec1 is one of multiple kinases that prime the Mcm2-7 helicase for phosphorylation by Cdc7. John C. W. Randell, et al. Mol Cell. ;40(3):353-363. PMC3021128, F7
Pathway figure: Mec1 is one of multiple kinases that prime the Mcm2-7 helicase for phosphorylation by Cdc7
